ANKRD28: innate immunity interactions
Curated in InnateDB. Organism: Homo sapiens.

- ANKRD28 interacts with POLR2F (transcriptional regulation; ANKRD28 dna). chromatin immunoprecipitation assay, lymphocyte, Burkitt lymphoma cell line, PMID 23994473